4,4-dimethyl-5-alpha-cholesta-(8,24)-dien-3-beta-ol
Homo sapiens, Comparative Toxicogenomics Database, MeSH C013499

Interactions in context:
- MSMO1 protein results in decreased abundance of 4,4-dimethyl-5-alpha-cholesta-(8,24)-dien-3-beta-ol (PMID 23125191)

Effects on cell and tissue processes:
- [Ketoconazole results in decreased sterol metabolic process] which results in decreased abundance of 4,4-dimethyl-5-alpha-cholesta-(8,24)-dien-3-beta-ol, in Skin, Cell Line, Tumor (PMID 23125191)
